The CD20 Ca2+ Channel (CD20) Family (TC 1.A.37)
===============================================

Transporter Classification Database family. Class 1: Channels/Pores; subclass 1.A: α-Type Channels.

The B-lymphocyte differentiation antigen, CD20 (also called B1, Leu-16 and BP35), is a protein of 297 aas with 4 TMSs (Tedder et al., 1989). Both the N- and C-termini are in the cytoplasm. The protein is phosphorylated by one or more ser/thr protein kinases that may regulate its role in B-cell activation and proliferation. Transfection of CD20 into ectopic cell types generates a Ca2+ conductance found constitutively in B lymphocytes (Bubien et al., 1993). The CD20 Ca2+-permeable cation channel expressed in Balb/c3T3 cells is activated by insulin-like growth factor and the α-subunits of G-proteins (Kanzaki et al., 1997a,b). It is a store-operated calcium entry modulator in skeletal muscle (Parolini et al. 2012). Homologues include the high affinity IgE receptor, the testes development regulated protein NYD-SP21 and the Chandra protein. Homologues with BLAST scores above threshold are found only in mammals.